Pathway figure: Collagen I Promotes Epithelial-to-Mesenchymal Transition in Lung Cancer Cells via Transforming Growth Factor–B Signaling
Paper: Collagen I Promotes Epithelial-to-Mesenchymal Transition in Lung Cancer Cells via Transforming Growth Factor–β Signaling. Yasushi Shintani, et al. Am J Respir Cell Mol Biol. 2008 Jan;38(1):95-104. PMC2176131, F7
Automatic matches of the figure's words to Mus musculus gene names (unchecked): Egf, Tgfb3, Egfr, Smad2, Smad3, Smad7

Caption: Model for EMT in A549 lung cancer cells. Extracellular stimuli such as collagen I or EGF activate PI3K/ERK signaling, which stimulates transcription of TGF-β3 mRNA and autocrine secretion of TGF-β3 protein, which binds to its receptor on the surface of the cell, activating the Smad pathway and up-regulating genes that promote EMT.
